Phototransduction signaling pathway in photoreceptors
Optogenetics and Targeted Gene Therapy for Retinal Diseases: Unravelling the Fundamentals, Applications, and Future Perspectives. Merve Kulbay, et al. J Clin Med. 2024 Jul;13(14). PMC11277578, F2

Phototransduction signaling pathway in photoreceptors. Reprinted from “Phototransdution in Photoreceptors” by Biorender.com (2024). Retrieved from https://app.biorender.com/biorender-templates (accessed on 1 June 2024)
